Sphingolipid pathway (C20:0 N-acyl substituent) (Sphpathway20_2)
============================================================

LIPID MAPS Pathway Editor map (mouse macrophage lipidomics).

Serine + Palmitoyl-CoA => 3-keto-sphinganine; enzyme: Sptlc1/Sptlc2
3-keto-sphinganine => Sphinganine + (unlabelled junction in the map); enzyme: Fvt1
Sphinganine => Sphinganine-P; enzyme: Sphk1/Sphk2
Sphinganine-P => hexadecanal + Ethanolamine-P; enzyme: Sgpl1
C20DH Cer => DH Ceramide-P; enzyme: Cerk
C20DH Cer + Ugcg => C20DH GlcCer
C20DH Cer => DH Gal Ceramide; enzyme: Ugt8a
C20DH Cer => C20 Cer; enzyme: Degs1/Degs2
C20 Cer => C20 Sphingomyelin; enzyme: Tmem23
C20 Cer => C20 CerP; enzyme: Cerk
C20 Cer => Gal Ceramide; enzyme: Ugt8a, Ugt8a
C20 Cer => C20 GlcCer; enzyme: Ugcg
C20DH Sphingomyelin => C20DH Cer; enzyme: Smpd1
C20 Sphingomyelin => C20 Cer; enzyme: Smpd1
C20 Cer => Sphingosine; enzyme: Asah1
Sphingosine-P => hexadecanal + Ethanolamine-P; enzyme: Sgpl1
Sphingosine => Sphingosine-P; enzyme: Sphk1/Sphk2
Sphingosine-P => Sphingosine; enzyme: Ppap2a/Ppap2b/Ppap2c
(unlabelled junction in the map) => C20DH Cer; enzyme: Lass4
(unlabelled junction in the map) => (unlabelled junction in the map)
C20DH Cer => C20DH Sphingomyelin; enzyme: Tmem23